Pathway figure: Diverse roles of HSP70 in autophagy modulation and cell survival under stress conditions
Paper: HSP70-Mediated Autophagy-Apoptosis-Inflammation Network and Neuroprotection Induced by Heat Acclimatization. Yuchen Su, et al. Biology (Basel). 2025 Jul;14(7). PMC12292420, F3
Text mining of the figure suggests these Homo sapiens genes: FAS, FASN, BCL2, HSPA1A, HSPA4, PRKAA1, PRKAA2, PRKAB1, PRKAB2, PRKAG1, PRKAG2, PRKAG3, NFKB1, BECN1, PIK3C3

Caption: Diverse roles of HSP70 in autophagy modulation and cell survival under stress conditions. HSP70 has been shown to regulate autophagy in order to maintain cellular homeostasis under conditions of cellular stress through multiple mechanisms. It directly promotes the formation of autophagosomes and enhances membrane assembly in concert with Beclin-1 and VPS34; preferentially activates autophagy rather than apoptosis by inhibiting the anti-autophagic effect of BCL-2/BCL-XL or balancing it with cytochrome c; indirectly regulates autophagy by modulating the AMPK and NF-κB stress pathways; and also inhibits caspase-3 activation to provide a time window to promote cell survival. HSP70: Heat Shock Protein 70; AMPK: AMP-activated Protein Kinase; NF-κB: Nuclear Factor Kappa-Light-Chain-Enhancer of Activated B Cells; BCL-2: B-cell Lymphoma 2; Beclin-1: Bcl-2 Interacting Coiled-coil Protein 1; BCL-XL: B-cell Lymphoma Extra Large; VPS34: Vacuolar Protein Sorting-associated Protein 34; Fas: Factor-Associated Suicide
